Possible Homo sapiens genes, matched automatically to the figure's text: IDO1, SLC7A5, LAT, NFKB1, RELA, RELB, REL, NFKB2, SGSM3

Caption: Pathophysiology of inflammation-induced depression. Activation of innate immunity by binding of pathogen-associated molecular patterns (e.g., lipopolysaccharide) to Toll-like receptors and inflammasome elements induce the production and release of proinflammatory cytokines at the periphery, which in turn recruit immune-to-brain communication pathways and activate microglia. Activated microglia produce and release proinflammatory cytokines that organize the sickness response to pathogen-associated molecular patterns (not represented in the figure). Activation of indoleamine 2,3 dioxygenase at the periphery increases kynurenine that is transported into the brain by LAT1 and metabolized into neurotoxic kynurenine metabolites (e.g., quinolinic acid) at the level of activated microglia via a series of enzymatic reactions initiated by mitochondrial kynurenine monooxygenase. Quinolinic acid alone or in combination with extracellular glutamate released by activated microglia activates N-methyl-D-aspartate receptors.
Paper: Role of the kynurenine metabolism pathway in inflammation-induced depression – Preclinical approaches. Robert Dantzer. Curr Top Behav Neurosci. 2017;31:117-138. PMC6585430, F5
Pathway figure: Pathophysiology of inflammation-induced depression
